Reaction: H(+) + tetrahydrogeranylgeranyl-bacteriopheophytin + NADPH = bacteriophaeophytin a + NADP(+)
Mass and charge balanced.
Compounds:
- H(+) (MNXM1; mnx:PROTON), H, charge 1, SMILES [H+]
- tetrahydrogeranylgeranyl-bacteriopheophytin (MNXM727936; seedM:cpd25565), C55H74N4O6, charge 0, SMILES CCC1/C2=C/C3=C(C)C4=C(N3)C(=C(C(=O)OC)C4=O)C3=N/C(=C\C4=C(C)C(=C(C)[O-])C(=[NH+]4)/C=C(\N2)C1C)[C@@H](C)[C@@H]3CCC(=O)OC/C=C(\C)CCC[C@H](C)CCC[C@H](C)CCC=C(C)C
- NADPH (MNXM738702; chebi:57783), C21H26N7O17P3, charge -4, SMILES NC(=O)C1=CN([C@@H]2O[C@H](COP(=O)([O-])OP(=O)([O-])OC[C@H]3O[C@@H](N4C=NC5=C4N=CN=C5N)[C@H](OP(=O)([O-])[O-])[C@@H]3O)[C@@H](O)[C@H]2O)C=CC1
- bacteriophaeophytin a (MNXM491708; seedM:cpd25562), C55H76N4O6, charge 0, SMILES CCC1/C2=C/C3=C(C)C4=C(N3)C(=C(C(=O)OC)C4=O)C3=N/C(=C\C4=C(C)C(=C(C)[O-])C(=[NH+]4)/C=C(\N2)C1C)[C@@H](C)[C@@H]3CCC(=O)OC/C=C(\C)CCC[C@H](C)CCC[C@H](C)CCCC(C)C
- NADP(+) (MNXM5; chebi:58349), C21H25N7O17P3, charge -3, SMILES NC(=O)C1=CC=C[N+]([C@@H]2O[C@H](COP(=O)([O-])OP(=O)([O-])OC[C@H]3O[C@@H](N4C=NC5=C4N=CN=C5N)[C@H](OP(=O)([O-])[O-])[C@@H]3O)[C@@H](O)[C@H]2O)=C1

The same reaction in each source database:
- ModelSEED: NADPH + H+ + tetrahydrogeranylgeranyl-bacteriopheophytin = NADP + bacteriophaeophytin a

Names: RXN-8796.c

Source identifiers: ModelSEED rxn25159
MetaNetX MNXR177323
